Reaction: gentisate aldehyde:NAD+ oxidoreductase
KEGG reaction R02655

## Equation
Gentisate aldehyde + NAD+ + H2O <=> 2,5-Dihydroxybenzoate + NADH + H+

## Compounds
H2O (C00001, H2O)
NAD+ (C00003, C21H28N7O14P2)
NADH (C00004, C21H29N7O14P2)
H+ (C00080, H)
2,5-Dihydroxybenzoate (C00628, C7H6O4)
Gentisate aldehyde (C05585, C7H6O3)

## Substrate-product pairs
NAD+ / NADH (RC00001)
2,5-Dihydroxybenzoate / Gentisate aldehyde (RC00075)

## Pathways
Tyrosine metabolism (map00350)
Metabolic pathways (map01100)
Microbial metabolism in diverse environments (map01120)

## Enzymes
aryl-aldehyde dehydrogenase (EC 1.2.1.29)
